hsa-miR-27b*
Organism: Homo sapiens
Identifier: MIMAT0004588

Regulation collected from pathway and interaction resources:
- E2F1 (Transcription factor E2F1) activates (majority of sources) or inhibits hsa-miR-27b* [TransmiR; PMID 26041881, 26961310]
- RELA (Transcription factor p65) induces transcription of hsa-miR-27b* [TransmiR; PMID 20144951, 26687158]
- DNMT1 (DNA (cytosine-5)-methyltransferase 1) represses transcription of hsa-miR-27b* [TransmiR; PMID 25333344]
- E2F3 (Transcription factor E2F3) induces transcription of hsa-miR-27b* [TransmiR; PMID 26961310]
- E2F7 (Transcription factor E2F7) represses transcription of hsa-miR-27b* [TransmiR; PMID 26961310]
- ESR2 (Estrogen receptor beta) induces transcription of hsa-miR-27b* [TransmiR; PMID 22231442]
- KMT2A (Histone-lysine N-methyltransferase 2A) induces transcription of hsa-miR-27b* [TransmiR; PMID 24824656]
- MEN1 (Menin) induces transcription of hsa-miR-27b* [TransmiR; PMID 24824656]
- MYCN (N-myc proto-oncogene protein) represses transcription of hsa-miR-27b* [TransmiR; PMID 27167114]
- NFKB1 (Nuclear factor NF-kappa-B p105 subunit) represses transcription of hsa-miR-27b* [TransmiR; PMID 22660635]
- STAT3 (Signal transducer and activator of transcription 3) induces transcription of hsa-miR-27b* [TransmiR; PMID 24341525]
- TP53 (Cellular tumor antigen p53) represses transcription of hsa-miR-27b* [TransmiR; PMID 26886852]